Pathway figure: IL-12 centred network analysis
Paper: Human immune responses to Plasmodium falciparum infection: molecular evidence for a suboptimal THαβ and TH17 bias over ideal and effective traditional TH1 immune response. Wan-Chung Hu. Malar J. 2013;12:392-392. PMC3928643, F4
Possible Homo sapiens genes, matched automatically to the figure's text: IL12B, TGFB1, IFNG, TLR4, IL12A

Caption: IL-12 centred network analysis. IL-12 centred pathway analysis. Network analysis was performed by using IL-12 as the central nodes. This study used software to select IL-12 related genes from the gene list. Only four IL-12A/IL12B related genes were selected.
